EC 3.5.4.25: GTP cyclohydrolase II (BRENDA) (part 1 of 2)
Reaction: GTP + 3 H2O = formate + 2,5-diamino-6-hydroxy-4-(5-phospho-D-ribosylamino)pyrimidine + diphosphate
Class: Hydrolases > Acting on carbon-nitrogen bonds, other than peptide bonds > In cyclic amidines
Synonyms: More, guanosine triphosphate cyclohydrolase II, GTP-8-formylhydrolase, RIBIV, RibA, 3,4-dihydroxy-2-butanone 4-phosphate synthase, GCH II, GCH II/III, GTP cyclohydrolase II, ribA2, NbRibA, GTP cyclohydrolase-II, GTPCH-II, guanosine-5'-triphosphate cyclohydrolase-II, guanosine triphosphate cyclohydrolase II/3,4-dihydroxy-2-butanone-4-phosphate synthase, GTPCH II, GCHII, GCH-II, ToxB, GTP cyclohydrolase 2, gch2
BRENDA pathways: 6-hydroxymethyl-dihydropterin diphosphate biosynthesis; flavin biosynthesis
KEGG pathways: Biosynthesis of secondary metabolites; Folate biosynthesis; Purine metabolism; Riboflavin metabolism
MetaCyc pathways: 6-hydroxymethyl-dihydropterin diphosphate biosynthesis III (Chlamydia); flavin biosynthesis I (bacteria and plants); flavin biosynthesis III (fungi); toxoflavin biosynthesis

Protein in Streptomyces coelicolor: studied in [Spoonamore 2006]; ribA (O88011), ribBA (Q9EWJ8), ribA (Q9KYI5) (ribA (O88011): homologue SCO 6655; ribBA (Q9EWJ8): homologue SCO1441; ribA (Q9KYI5): homologue SCO 2687) [Spoonamore 2008]
Natural substrates and products in Streptomyces coelicolor: GTP + H2O -> 2-amino-5-formylamino-6-ribosylamino-4(3H)-pyrimidinone 5'-phosphate + diphosphate + ? [Spoonamore 2008]; GTP + H2O -> 2,5-diamino-6-ribosylamino-4(3H)-pyrimidinone 5'-phosphate + diphosphate + ? (enzyme catalyzes the first step in the biosynthesis of riboflavin) [Spoonamore 2008]; enzyme may be involved in the biosynthesis of toxoflavin, which is produced from GTP in a series of steps that are likely initiated by GCH II [Spoonamore 2008]; substitution of Met with His leads to a protein that catalyzes the production of both 2-amino-5-formylamino-6-ribosylamino-4(3H)-pyrimidinone 5'-phosphate and 2,5-diamino-6-ribosylamino-4(3H)-pyrimidinone 5'-phosphate with equal efficiency [Spoonamore 2008]
Substrates and products in Streptomyces coelicolor: GTP + H2O -> formate + 2,5-diamino-6-ribosylamino-4(3H)-pyrimidinone 5'-phosphate + diphosphate [Spoonamore 2006]; GTP + H2O -> 2-amino-5-formylamino-6-ribosylamino-4(3H)-pyrimidinone 5'-phosphate + diphosphate + ? (product: the reaction product is exclusively formed by enzyme variant SCO 6655) [Spoonamore 2006]
Metals and ions in Streptomyces coelicolor: Zn2+ (contains 1 molar equivalent of zinc per mol of protein) [Spoonamore 2006]; Zn2+ (content 1 molecule per monomer enzyme, enzyme requires a zinc ion which presumably activates a water molecule for excision of C-8 of GTP) [Spoonamore 2008]; Zn2+ (content of 1 molecule per enzyme monomer, enzyme requires a zinc ion which presumably activates a water molecule for excision of C-8 of GTP) [Spoonamore 2008]
KM in Streptomyces coelicolor: 0.008 mM for GTP (M120Y variant, 1 mM substrate, 0.1 M Tris-HCl, pH 8, 5 mM MgCl2, 0.5 mM dithiothreitol) [Spoonamore 2008]; 0.008 mM for GTP (variant M120Y, 1 mM substrate, 0.1 M Tris-HCl, pH 8, 5 mM MgCl2, 0.5 mM dithiothreitol) [Spoonamore 2008]; 0.0089 mM for GTP (M120K variant, 1 mM substrate, 0.1 M Tris-HCl, pH 8, 5 mM MgCl2, 0.5 mM dithiothreitol) [Spoonamore 2008]; 0.011 mM for GTP (M120Q variant, 1 mM substrate, 0.1 M Tris-HCl, pH 8, 5 mM MgCl2, 0.5 mM dithiothreitol) [Spoonamore 2008]; 0.015 mM for GTP (M120I variant, 1 mM substrate, 0.1 M Tris-HCl, pH 8, 5 mM MgCl2, 0.5 mM dithiothreitol) [Spoonamore 2008]; 0.019 mM for GTP (M120F variant, 1 mM substrate, 0.1 M Tris-HCl, pH 8, 5 mM MgCl2, 0.5 mM dithiothreitol) [Spoonamore 2008]; 0.019 mM for GTP (variant M120F, 1 mM substrate, 0.1 M Tris-HCl, pH 8, 5 mM MgCl2, 0.5 mM dithiothreitol) [Spoonamore 2008]; 0.024 mM for GTP (wild type, 1 mM substrate, 0.1 M Tris-HCl, pH 8, 5 mM MgCl2, 0.5 mM dithiothreitol) [Spoonamore 2008]; 0.033 mM for GTP (M120S variant, 1 mM substrate, 0.1 M Tris-HCl, pH 8, 5 mM MgCl2, 0.5 mM dithiothreitol) [Spoonamore 2008]; 0.048 mM for GTP (variant Y123M, 1 mM substrate, 0.1 M Tris-HCl, pH 8, 5 mM MgCl2, 0.5 mM dithiothreitol) [Spoonamore 2008]; 0.05 mM for GTP (M120H variant, 1 mM substrate, 0.1 M Tris-HCl, pH 8, 5 mM MgCl2, 0.5 mM dithiothreitol) [Spoonamore 2008]; 0.056 mM for GTP (wild type, 1 mM substrate, 0.1 M Tris-HCl, pH 8, 5 mM MgCl2, 0.5 mM dithiothreitol) [Spoonamore 2008]; 0.059 mM for GTP (M120A variant, 1 mM substrate, 0.1 M Tris-HCl, pH 8, 5 mM MgCl2, 0.5 mM dithiothreitol) [Spoonamore 2008]; 0.063 mM for GTP (wild type, 1 mM substrate, 0.1 M Tris-HCl, pH 8, 5 mM MgCl2, 0.5 mM dithiothreitol) [Spoonamore 2008]; 0.067 mM for GTP (M120C variant, 1 mM substrate, 0.1 M Tris-HCl, pH 8, 5 mM MgCl2, 0.5 mM dithiothreitol) [Spoonamore 2008]; 0.067 mM for GTP (M120N variant, 1 mM substrate, 0.1 M Tris-HCl, pH 8, 5 mM MgCl2, 0.5 mM dithiothreitol) [Spoonamore 2008]; 0.085 mM for GTP (variant D127A, 1 mM substrate, 0.1 M Tris-HCl, pH 8, 5 mM MgCl2, 0.5 mM dithiothreitol) [Spoonamore 2008]; 0.092 mM for GTP (variant R123M, 1 mM substrate, 0.1 M Tris-HCl, pH 8, 5 mM MgCl2, 0.5 mM dithiothreitol) [Spoonamore 2008]; 0.15 mM for GTP (M120T variant, 1 mM substrate, 0.1 M Tris-HCl, pH 8, 5 mM MgCl2, 0.5 mM dithiothreitol) [Spoonamore 2008]; 0.19 mM for GTP (M120G variant, 1 mM substrate, 0.1 M Tris-HCl, pH 8, 5 mM MgCl2, 0.5 mM dithiothreitol) [Spoonamore 2008]
KM in Streptomyces coelicolor: 0.23 mM for GTP (variant G209D, 1 mM substrate, 0.1 M Tris-HCl, pH 8, 5 mM MgCl2, 0.5 mM dithiothreitol) [Spoonamore 2008]
kcat in Streptomyces coelicolor: 0.028 s-1 for GTP (recombinant enzyme) [Spoonamore 2006]; 0.42 s-1 for GTP (M120D variant, 1 mM substrate, 0.1 M Tris-HCl, pH 8, 5 mM MgCl2, 0.5 mM dithiothreitol) [Spoonamore 2008]; 1.2 s-1 for GTP (variant Y326F, 1 mM substrate, 0.1 M Tris-HCl, pH 8, 5 mM MgCl2, 0.5 mM dithiothreitol) [Spoonamore 2008]; 1.8 s-1 for GTP (M120W variant, 1 mM substrate, 0.1 M Tris-HCl, pH 8, 5 mM MgCl2, 0.5 mM dithiothreitol) [Spoonamore 2008]; 3.18 s-1 for GTP (M120E variant, 1 mM substrate, 0.1 M Tris-HCl, pH 8, 5 mM MgCl2, 0.5 mM dithiothreitol) [Spoonamore 2008]; 3.18 s-1 for GTP (SCO 2687, variant Y123F, 1 mM substrate, 0.1 M Tris-HCl, pH 8, 5 mM MgCl2, 0.5 mM dithiothreitol) [Spoonamore 2008]; 4.86 s-1 for GTP (variant Y326M, 1 mM substrate, 0.1 M Tris-HCl, pH 8, 5 mM MgCl2, 0.5 mM dithiothreitol) [Spoonamore 2008]; 10.8 s-1 for GTP (M120H variant, 1 mM substrate, 0.1 M Tris-HCl, pH 8, 5 mM MgCl2, 0.5 mM dithiothreitol) [Spoonamore 2008]; 20.4 s-1 for GTP (M120T variant, 1 mM substrate, 0.1 M Tris-HCl, pH 8, 5 mM MgCl2, 0.5 mM dithiothreitol) [Spoonamore 2008]; 42 s-1 for GTP (M120A variant, 1 mM substrate, 0.1 M Tris-HCl, pH 8, 5 mM MgCl2, 0.5 mM dithiothreitol) [Spoonamore 2008]; 46.8 s-1 for GTP (variant M120F, 1 mM substrate, 0.1 M Tris-HCl, pH 8, 5 mM MgCl2, 0.5 mM dithiothreitol) [Spoonamore 2008]; 57 s-1 for GTP (M120G variant, 1 mM substrate, 0.1 M Tris-HCl, pH 8, 5 mM MgCl2, 0.5 mM dithiothreitol) [Spoonamore 2008]; 66 s-1 for GTP (M120C variant, 1 mM substrate, 0.1 M Tris-HCl, pH 8, 5 mM MgCl2, 0.5 mM dithiothreitol) [Spoonamore 2008]; 78 s-1 for GTP (M120I variant, 1 mM substrate, 0.1 M Tris-HCl, pH 8, 5 mM MgCl2, 0.5 mM dithiothreitol) [Spoonamore 2008]; 78 s-1 for GTP (SCO 2687, variant D127A, 1 mM substrate, 0.1 M Tris-HCl, pH 8, 5 mM MgCl2, 0.5 mM dithiothreitol) [Spoonamore 2008]; 84 s-1 for GTP (M120S variant, 1 mM substrate, 0.1 M Tris-HCl, pH 8, 5 mM MgCl2, 0.5 mM dithiothreitol) [Spoonamore 2008]; 84 s-1 for GTP (variant M120Y, 1 mM substrate, 0.1 M Tris-HCl, pH 8, 5 mM MgCl2, 0.5 mM dithiothreitol) [Spoonamore 2008]; 108 s-1 for GTP (M120N variant, 1 mM substrate, 0.1 M Tris-HCl, pH 8, 5 mM MgCl2, 0.5 mM dithiothreitol) [Spoonamore 2008]; 120 s-1 for GTP (M120Q variant, 1 mM substrate, 0.1 M Tris-HCl, pH 8, 5 mM MgCl2, 0.5 mM dithiothreitol) [Spoonamore 2008]; 150 s-1 for GTP (wild type, 1 mM substrate, 0.1 M Tris-HCl, pH 8, 5 mM MgCl2, 0.5 mM dithiothreitol) [Spoonamore 2008]; 168 s-1 for GTP (SCO 2687, variant G209D, 1 mM substrate, 0.1 M Tris-HCl, pH 8, 5 mM MgCl2, 0.5 mM dithiothreitol) [Spoonamore 2008]
kcat in Streptomyces coelicolor: 204 s-1 for GTP (SCO 2687, wild type, 1 mM substrate, 0.1 M Tris-HCl, pH 8, 5 mM MgCl2, 0.5 mM dithiothreitol) [Spoonamore 2008]; 228 s-1 for GTP (SCO 2687, variant R123M, 1 mM substrate, 0.1 M Tris-HCl, pH 8, 5 mM MgCl2, 0.5 mM dithiothreitol) [Spoonamore 2008]; 348 s-1 for GTP (SCO 2687, variant Y123M, 1 mM substrate, 0.1 M Tris-HCl, pH 8, 5 mM MgCl2, 0.5 mM dithiothreitol) [Spoonamore 2008]; 432 s-1 for GTP (wild type, 1 mM substrate, 0.1 M Tris-HCl, pH 8, 5 mM MgCl2, 0.5 mM dithiothreitol) [Spoonamore 2008]
Specific activity in Streptomyces coelicolor: 0.08 µmol/min/mg (recombinant enzyme) [Spoonamore 2006]
Variants in Streptomyces coelicolor: the M120T variant of GCH II/II SCO 6655 acquires the ability to catalyze the conversion of GTP to 2,5-diamino-6-ribosylamino-4(3H)-pyrimidinone 5'-phosphate [Spoonamore 2006]; D127A (about 10fold less efficient than the wild-type protein) [Spoonamore 2008]; G209D (about 10fold less efficient than the wild-type protein) [Spoonamore 2008]; M120A (generated by site-directed mutagenesis) [Spoonamore 2008]; M120C (generated by site-directed mutagenesis) [Spoonamore 2008]; M120D (generated by site-directed mutagenesis) [Spoonamore 2008]; M120E (generated by site-directed mutagenesis) [Spoonamore 2008]; M120F (generated by site-directed mutagenesis) [Spoonamore 2008]; M120G (generated by site-directed mutagenesis) [Spoonamore 2008]; M120H (generated by site-directed mutagenesis) [Spoonamore 2008]; M120I (generated by site-directed mutagenesis) [Spoonamore 2008]; M120K (generated by site-directed mutagenesis) [Spoonamore 2008]; M120N (generated by site-directed mutagenesis) [Spoonamore 2008]; M120Q (generated by site-directed mutagenesis) [Spoonamore 2008]; M120S (generated by site-directed mutagenesis) [Spoonamore 2008]; M120T (generated by site-directed mutagenesis) [Spoonamore 2008]; M120W (generated by site-directed mutagenesis) [Spoonamore 2008]; M120Y (generated by site-directed mutagenesis) [Spoonamore 2008]; R83H (mutant substantially impaired in overall activity) [Spoonamore 2008]; Y123F (inactive) [Spoonamore 2008]; Y123M (about 10fold less efficient than the wild-type protein, produces exclusively 2-amino-5-formylamino-6-ribosylamino-4(3H)-pyrimidinone 5'-phosphate) [Spoonamore 2008]; Y326F (generated by site-directed mutagenesis, catalytically inactive variant) [Spoonamore 2008]; Y326M (generated by site-directed mutagenesis, catalytically inactive variant) [Spoonamore 2008]
Molecular weight in Streptomyces coelicolor: 46100 Da (monomer, determined by SDS-PAGE) [Spoonamore 2008]
Cloning in Streptomyces coelicolor: expressed in Escherichia coli BL21(DE3) cells [Spoonamore 2006]; overexpression and purification of wild type and site-directed variants of GCH II [Spoonamore 2008]
Purification in Streptomyces coelicolor: DEAE-Sephadex column chromatography, Q-Sepharose column chromatography, butyl-Sepharose column chromatography, and Sephacryl S-300 gel filtration [Spoonamore 2006]; purification of wild type enzyme and its mutants by nickel affinity chromatography, site-directed variants are expressed in the native state and purified to homogeneity by ion exchange and hydrophobic interaction chromatographic steps [Spoonamore 2008]
Names used in Streptomyces coelicolor: GCH II [Spoonamore 2006, Spoonamore 2008]; GCH II/III (enzyme variant SCO 6655 shares features of GCH II and GCH III) [Spoonamore 2006]; 3,4-dihydroxy-2-butanone 4-phosphate synthase [Spoonamore 2008]; GTP cyclohydrolase II [Spoonamore 2008]

Protein in Escherichia coli: studied in [Blau 1985, Foor 1980, Foor 1975, Bacher 1997, Kobayashi 1988, Kaiser 2002, Ritz 2001, Schramek 2001, Ren 2005]; ribA (P0A7I7) [Graewert 2013]
Reaction and mechanism in Escherichia coli: GTP + 4 H2O = formate + 2,5-diamino-6-hydroxy-4-(5-phospho-D-ribosylamino)pyrimidine + 2 phosphate (ordered reaction mechanism, in which the hydrolytic release of diphosphate preceeds the hydrolytic attack of the imidazole ring, ring opening and formate release are dependent on zinc bound to the active site, overview) [Kaiser 2002]; GTP + 4 H2O = formate + 2,5-diamino-6-hydroxy-4-(5-phospho-D-ribosylamino)pyrimidine + 2 phosphate (2 C-N bonds are hydrolysed, releasing formate, with simultaneous removal of the terminal diphosphate, reaction mechanism) [Ritz 2001]; GTP + 4 H2O = formate + 2,5-diamino-6-hydroxy-4-(5-phospho-D-ribosylamino)pyrimidine + 2 phosphate (reaction mechanism) [Schramek 2001]
Natural substrates and products in Escherichia coli: GTP + H2O -> formate + 2,5-diamino-6-hydroxy-4-(5-phosphoribosylamino)-pyrimidine + diphosphate [Blau 1985, Foor 1980, Foor 1975, Bacher 1997, Kobayashi 1988]; GTP + H2O -> formate + 2,5-diamino-6-hydroxy-4-(5-phosphoribosylamino)pyrimidine + diphosphate (first committed step in the biosynthesis of riboflavin, overview) [Kaiser 2002]; GTP + 3 H2O -> formate + 2,5-diamino-6-beta-ribosylamino-4(3H)-pyrimidinone 5'-phosphate + diphosphate (first committed step in the biosynthesis of riboflavin, overview) [Ritz 2001]; GTP + H2O -> formate + 2,5-diamino-6-ribosylamino-4(3H)-pyrimidinone 5'-phosphate + diphosphate (first committed step in the biosynthesis of riboflavin, overview) [Schramek 2001]; GTP + H2O -> formate + 2,5-diamino-6-hydroxy-4-(5-phospho-D-ribosylamino)pyrimidine + diphosphate (product: GMP is a second reaction product of GTP cyclohydrolase II. The ratio of the main product, 2,5-diamino-6-hydroxy-4-(5-phospho-D-ribosylamino)pyrimidine and GMP is produced at an approximate ratio of 10:1) [Graewert 2013]; GTP cyclohydrolase II is a slow GTPase [Graewert 2013]
Substrates and products in Escherichia coli: 8-oxo-dGTP + H2O -> ? [Kobayashi 1988]; 2-amino-5-formylamino-6-ribosylamino-4(3H)-pyrimidinone triphosphate + 2 H2O -> formate + 2,5-diamino-6-ribosylamino-4(3H)-pyrimidinone 5'-phosphate + diphosphate (formamide-type intermediate analogue) [Kaiser 2002]; 2-amino-5-formylamino-6-ribosylamino-4(3H)-pyrimidinone triphosphate + H2O -> 2-amino-5-formylamino-6-ribosylamino-4(3H)-pyrimidinone 5'-phosphate + diphosphate (formamide-type intermediate analogue) [Kaiser 2002]; dGTP + H2O -> formate + 2,5-diamino-6-hydroxy-4-(5-phospho-deoxyribosylamino)pyrimidine + diphosphate [Kaiser 2002]; GTP + H2O -> formate + 2,5-diamino-6-hydroxy-4-(5-phosphoribosylamino)pyrimidine + diphosphate [Kaiser 2002]; GTP + 3 H2O -> formate + 2,5-diamino-6-beta-ribosylamino-4(3H)-pyrimidinone 5'-phosphate + diphosphate (product: spontaneous isomerization into the alpha-isomer, also the product can easily spontaneously decompose under formation of 2,4,5-triamino-4-(3H)-pyrimidone) [Ritz 2001]; 2-amino-5-formylamino-6-ribosylamino-4(3H)-pyrimidinone triphosphate + 2 H2O -> formate + 2,5-diamino-6-ribosylamino-4(3H)-pyrimidinone 5'-phosphate + diphosphate (compound does serve as a substrate but not as kinetically competent intermediate) [Schramek 2001]; GTP + H2O -> formate + 2,5-diamino-6-ribosylamino-4(3H)-pyrimidinone 5'-phosphate + diphosphate (product: GMP is also formed as a minor product) [Schramek 2001]; 2-amino-5-formylamino-6-ribosylamino-4(3H)-pyrimidinone 5'-triphosphate + H2O -> ? [Graewert 2013]
Metals and ions in Escherichia coli: Mg2+ (Mg2+ dependent) [Blau 1985, Foor 1980]; Mg2+ (divalent cations) [Foor 1975]; Zn2+ (wild-type enzyme contains 0.71 mol Zn2+ per mol of subunit, while the content in the mutant enzymes is reduced to below 0.1 mol Zn2+ per mol of subunit, essential for activity, bound to the active site, required for ring opening and formate release with zinc acting as a Lewis acid, which activates the 2 water molecules involved in the sequential hydrolysis of 2 carbon-nitrogen bonds) [Kaiser 2002]; Mg2+ (required) [Graewert 2013]; Zn2+ (contains Zn2+) [Graewert 2013]
Inhibitors (-) in Escherichia coli: diphosphate [Blau 1985, Foor 1975]; diphosphate (0.1 mM) [Foor 1980]; diphosphate (competitive inhibitor) [Bacher 1997]; diphosphate (competitive) [Ritz 2001]; phosphate (partial uncompetitive at low concentration, competitive at concentrations above 6 mM) [Ritz 2001]; EDTA (the enzyme is rapidly and completely inactivated by EDTA) [Graewert 2013]
Ki in Escherichia coli: 0.024 mM for diphosphate (pH 8.5, 37°C) [Ritz 2001]
KM in Escherichia coli: 0.41 mM for GTP [Blau 1985, Foor 1980, Foor 1975]; 0.3 mM for GTP [Bacher 1997]; 0.21 mM for 8-oxo-GTP [Kobayashi 1988]; 0.29 mM for GTP [Kobayashi 1988]; 0.3 mM for 8-oxo-dGTP [Kobayashi 1988]; kinetics, cooperative reaction with a Hill coefficient of 1.3 [Ritz 2001]; pre-steady state kinetics, single turnover experiments, stopped-flow experiments [Schramek 2001]
kcat in Escherichia coli: 0.15 s-1 for GTP [Bacher 1997]; 0.064 s-1 for GTP (pH 8.5, 30°C) [Schramek 2001]
Specific activity in Escherichia coli: 0.223 µmol/min/mg [Foor 1975]; activity of the mutant enzyme C54S, C65S, and C67S with the different substrates, overview, best substrate is GTP being cleaved to GMP [Kaiser 2002]; 0.002 µmol/min/mg (purified recombinant mutant C65S, substrate GTP cleaved to GMP) [Kaiser 2002]; 0.003 µmol/min/mg (purified recombinant mutant C67S, substrate GTP cleaved to GMP) [Kaiser 2002]; 0.01 µmol/min/mg (purified recombinant mutant C54S, substrate GTP cleaved to GMP) [Kaiser 2002]; 0.015 µmol/min/mg (purified recombinant wild-type enzyme, substrate 2-amino-5-formylamino-6-ribosylamino-4(3H)-pyrimidinone triphosphate cleaved to 2-amino-5-formylamino-6-ribosylamino-4(3H)-pyrimidinone 5'-phosphate) [Kaiser 2002]; 0.016 µmol/min/mg (purified recombinant wild-type enzyme, substrate GTP cleaved to GMP) [Kaiser 2002]; 0.025 µmol/min/mg (purified recombinant wild-type enzyme, substrate dGTP cleaved to dGMP) [Kaiser 2002]; 0.038 µmol/min/mg (purified recombinant wild-type enzyme, substrate dGTP cleaved to 2,5-diamino-6-hydroxy-4-(5-phospho-deoxyribosylamino)pyrimidine) [Kaiser 2002]; 0.122 µmol/min/mg (purified recombinant wild-type enzyme, substrate 2-amino-5-formylamino-6-ribosylamino-4(3H)-pyrimidinone triphosphate cleaved to 2,5-diamino-6-hydroxy-4-(5-phosphoribosylamino)pyrimidine) [Kaiser 2002]; 0.182 µmol/min/mg (purified recombinant wild-type enzyme, substrate GTP cleaved to 2,5-diamino-6-hydroxy-4-(5-phosphoribosylamino)pyrimidine) [Kaiser 2002]
Function in Escherichia coli: metabolism (GTP cyclohydrolase II catalyzes the first committed step in the biosynthesis of riboflavin) [Graewert 2013]
Variants in Escherichia coli: C54S (site-directed mutagenesis, mutation results in proteins devoid of bound zinc and unable to release formate from the imidazole ring of GTP or from the intermediate analogue 2-amino-5-formylamino-6-ribosylamino-4(3H)-pyrimidinone 5'-triphosphate, however, the mutant enzyme is still capable to release diphosphate from GTP and from the formamide-type intermediate analogue) [Kaiser 2002]; C65S (site-directed mutagenesis, mutation results in proteins devoid of bound zinc and unable to release formate from the imidazole ring of GTP or from the intermediate analogue 2-amino-5-formylamino-6-ribosylamino-4(3H)-pyrimidinone 5'-triphosphate, however, the mutant enzyme is still capable to release diphosphate from GTP and from the formamide-type intermediate analogue) [Kaiser 2002]; C67S (site-directed mutagenesis, mutation results in proteins devoid of bound zinc and unable to release formate from the imidazole ring of GTP or from the intermediate analogue 2-amino-5-formylamino-6-ribosylamino-4(3H)-pyrimidinone 5'-triphosphate, however, the mutant enzyme is still capable to release diphosphate from GTP and from the formamide-type intermediate analogue) [Kaiser 2002]
Subunits in Escherichia coli: dimer (alpha2, 2 * 22000, SDS-PAgGE) [Bacher 1997]
Molecular weight in Escherichia coli: 44000 Da [Blau 1985, Foor 1975, Bacher 1997]; 44000 Da (gel filtration) [Foor 1980]; 22000 Da (alpha2, 2 * 22000, SDS-PAgGE) [Bacher 1997]
pH optimum in Escherichia coli: 8.5 [Blau 1985, Foor 1975]; 8.4 [Foor 1980]; 8 (assay at) [Kaiser 2002]; 8.5 (assay at) [Ritz 2001, Schramek 2001]
pH range in Escherichia coli: 7.2-10.5 (half of maximal activity) [Foor 1980, Foor 1975]
Temperature optimum in Escherichia coli: 42 °C [Foor 1980]; 37 °C (assay at) [Kaiser 2002, Ritz 2001]; 30 °C (assay at) [Schramek 2001]
Thermal stability in Escherichia coli: 60 °C (enzyme loses rapidly activity about 60°C) [Foor 1980]
Storage in Escherichia coli: -20°C, 1 mg/ml, pH8, in presence of EDTA and an excess of Mg2+, quite stable [Foor 1980, Foor 1975]
Crystal structure in Escherichia coli: selenomethionine-labeled crystals, 1.54 A resolution [Ren 2005]
Cloning in Escherichia coli: expression of wild-type and mutant enzymes [Kaiser 2002]
Application in Escherichia coli: pharmacology (enzyme is a potential drug target, since numerous pathogenic microorganims are absolutely dependent on endogenous synthesis of riboflavin, target for development of bactericidal inhibitors) [Schramek 2001]
Names used in Escherichia coli: GTP-8-formylhydrolase [Ritz 2001]; guanosine triphosphate cyclohydrolase II [Ritz 2001]; GCH-II [Graewert 2013]

Protein in Bacillus subtilis: gene ribA [Huembelin 1999]; studied in [Lehmann 2009]
Reaction and mechanism in Bacillus subtilis: GTP + 4 H2O = formate + 2,5-diamino-6-hydroxy-4-(5-phospho-D-ribosylamino)pyrimidine + 2 phosphate (RibA is a bifunctional enzyme possessing 3,4-dihydroxy-2-butanone 4-phosphate synthase activity, EC 4.1.99.12, located in the N-terminal half of the protein and GTP cyclohydrolase II activity of the C-terminal domain, overview) [Huembelin 1999]
Natural substrates and products in Bacillus subtilis: GTP + H2O -> formate + 2,5-diamino-6-hydroxy-4-(5-phosphoribosylamino)pyrimidine + diphosphate [Huembelin 1999]; RibA is the rate limiting enzyme in an industrial riboflavin producing strain [Huembelin 1999]
Substrates and products in Bacillus subtilis: RibA is a bifunctional enzyme possessing 3,4-dihydroxy-2-butanone 4-phosphate synthase activity, EC 4.1.99.12, located in the N-terminal half of the protein and GTP cyclohydrolase II activity of the C-terminal domain, overview [Huembelin 1999]; 2-amino-5-formylamino-6-ribosylamino-4(3H)-pyrimidinone 5'-triphosphate + H2O -> ? [Lehmann 2009]; GTP + H2O -> formate + 2,5-diamino-6-hydroxy-4-(5-phosphoribosylamino)pyrimidine + diphosphate [Lehmann 2009]
Metals and ions in Bacillus subtilis: Mg2+ [Huembelin 1999]
Inhibitors (-) in Bacillus subtilis: EDTA [Huembelin 1999]
KM in Bacillus subtilis: 0.01 mM for GTP (wild type enzyme, at pH 8.5 and 30°C) [Lehmann 2009]; 0.031 mM for 2-amino-5-formylamino-6-ribosylamino-4(3H)-pyrimidinone 5'-triphosphate (wild type enzyme, at pH 8.5 and 30°C) [Lehmann 2009]; 0.044 mM for GTP (mutant enzyme Y210C/A290T/Q293R/A296T/K322R/F339Y/M361I, at pH 8.5 and 30°C) [Lehmann 2009]; 0.049 mM for GTP (mutant enzyme Y210C/A290T/Q293R/A296T/K322R/M361I, at pH 8.5 and 30°C) [Lehmann 2009]; 0.079 mM for 2-amino-5-formylamino-6-ribosylamino-4(3H)-pyrimidinone 5'-triphosphate (mutant enzyme Y210C/A290T/Q293R/A296T/K322R/M361I, at pH 8.5 and 30°C) [Lehmann 2009]; 0.122 mM for 2-amino-5-formylamino-6-ribosylamino-4(3H)-pyrimidinone 5'-triphosphate (mutant enzyme Y210C/A290T/Q293R/A296T/K322R/F339Y/M361I, at pH 8.5 and 30°C) [Lehmann 2009]
kcat in Bacillus subtilis: 0.035 s-1 for GTP (wild type enzyme, at pH 8.5 and 30°C) [Lehmann 2009]; 0.05 s-1 for 2-amino-5-formylamino-6-ribosylamino-4(3H)-pyrimidinone 5'-triphosphate (wild type enzyme, at pH 8.5 and 30°C) [Lehmann 2009]; 0.065 s-1 for GTP (mutant enzyme Y210C/A290T/Q293R/A296T/K322R/M361I, at pH 8.5 and 30°C) [Lehmann 2009]; 0.072 s-1 for GTP (mutant enzyme Y210C/A290T/Q293R/A296T/K322R/F339Y/M361I, at pH 8.5 and 30°C) [Lehmann 2009]; 0.09 s-1 for 2-amino-5-formylamino-6-ribosylamino-4(3H)-pyrimidinone 5'-triphosphate (mutant enzyme Y210C/A290T/Q293R/A296T/K322R/M361I, at pH 8.5 and 30°C) [Lehmann 2009]; 0.1 s-1 for 2-amino-5-formylamino-6-ribosylamino-4(3H)-pyrimidinone 5'-triphosphate (mutant enzyme Y210C/A290T/Q293R/A296T/K322R/F339Y/M361I, at pH 8.5 and 30°C) [Lehmann 2009]
Function in Bacillus subtilis: metabolism (GTP cyclohydrolase II catalyzes the first dedicated step in the biosynthesis of riboflavin) [Lehmann 2009]
Variants in Bacillus subtilis: an additional single copy of the ribA gene introduced into the sacBlocus of the riboflavin production strain and constitutive expression from the medium strength vegI promoter leads to improved riboflavin titers and yields of riboflavin on glucose of up to 25%, strain VB2XL1, both enzymatic activities of RibA, the 3,4-dihydroxy-2-butanone 4-phosphate synthase activity located in the N-terminal half of the protein and the GTP cyclohydrolase II activity of the C-terminal domain, are necessary for the improved riboflavin productivity, method, overview [Huembelin 1999]; Y210C/A290T/Q293R/A296T/K322R/F339Y/M361I (the mutant shows a 2fold increase in GTP cyclohydrolase II activity and a 4fold increase in the Km value with GTP as the substrate. Using 2-amino-5-formylamino-6-ribosylamino-4(3H)-pyrimidinone 5'-triphosphate as the substrate, the mutant shows a rate enhancement by a factor of about 2 and an increase in the Km value by a factor of about 5) [Lehmann 2009]; Y210C/A290T/Q293R/A296T/K322R/M361I (the mutant shows increased kcat and Km values compared to the wild type enzyme using GTP and 2-amino-5-formylamino-6-ribosylamino-4(3H)-pyrimidinone 5'-triphosphate as the substrate) [Lehmann 2009]
pH optimum in Bacillus subtilis: 8.5 (assay at) [Huembelin 1999]
Temperature optimum in Bacillus subtilis: 37 °C (assay at) [Huembelin 1999]
Cloning in Bacillus subtilis: overexpression in strain 1012 by gene insertion in the sacB locus [Huembelin 1999]
Application in Bacillus subtilis: synthesis (the enzyme is essential for industrial riboflavin production by Bacillus subtilis overproducing strains, overview) [Huembelin 1999]
Names used in Bacillus subtilis: cf. EC 4.1.99.12 [Huembelin 1999]; ribA [Huembelin 1999]; GCH II [Lehmann 2009]

Protein in Mycobacterium tuberculosis: single gene ribA2 or Rv1415, encodes for the bifunctional enzyme with DHBPS and GTPCH-II domains [Singh 2011]; ribBA (P9WHF1) [Singh 2013]
Natural substrates and products in Mycobacterium tuberculosis: GTP + H2O -> formate + 2,5-diamino-6-hydroxy-4-(5-phospho-D-ribosylamino)pyrimidine + diphosphate [Singh 2013]
Metals and ions in Mycobacterium tuberculosis: Mg2+ (required) [Singh 2013]; Zn2+ (contains zinc) [Singh 2013]
KM in Mycobacterium tuberculosis: 0.1267 mM for GTP (full-length bifunctional enzyme ribA2, at pH 8.0 and 37°C) [Singh 2013]; 0.1505 mM for GTP (GCHII-domain of enzyme ribA2, at pH 8.0 and 37°C) [Singh 2013]
kcat in Mycobacterium tuberculosis: 0.0033 s-1 for GTP (full-length bifunctional enzyme ribA2, at pH 8.0 and 37°C) [Singh 2013]; 0.005 s-1 for GTP (GCHII-domain of enzyme ribA2, at pH 8.0 and 37°C) [Singh 2013]
kcat/KM in Mycobacterium tuberculosis: 1.4 mM-1 s-1 for GTP (full-length bifunctional enzyme ribA2, at pH 8.0 and 37°C) [Singh 2013]; 2.1 mM-1 s-1 for GTP (GCHII-domain of enzyme ribA2, at pH 8.0 and 37°C) [Singh 2013]
Function in Mycobacterium tuberculosis: metabolism (3,4-dihydroxy 2-butanone 4-phosphate synthase, DHBPS EC 4.1.99.12, and GTP cyclohydrolase-II, GTPCH-II, are the two initial enzymes involved in riboflavin biosynthesis pathway, which is essential for the pathogen) [Singh 2011]; bifunctional enzyme with 3,4-dihydroxy 2-butanone 4-phosphate synthase, DHBPS EC 4.1.99.12, and GTP cyclohydrolase-II, GTPCH-II, domains at N- and C-termini, respectively [Singh 2011]; physiological function (3,4-dihydroxy 2-butanone 4-phosphate synthase, DHBPS EC 4.1.99.12, and GTP cyclohydrolase-II, GTPCH-II, are the two initial enzymes involved in riboflavin biosynthesis pathway, which is essential for the pathogen) [Singh 2011]
Subunits in Mycobacterium tuberculosis: homodimer (2 * 48163, MALDI-TOF mass spectrometry) [Singh 2013]
Molecular weight in Mycobacterium tuberculosis: 48163 Da (2 * 48163, MALDI-TOF mass spectrometry) [Singh 2013]; 90000 Da (gel filtration) [Singh 2013]
Crystal structure in Mycobacterium tuberculosis: sitting drop vapor diffusion method, using 0.1 M Na HEPES pH 7.5, 15% (w/v) PEG 8000 [Singh 2013]
Cloning in Mycobacterium tuberculosis: gene ribA2, DNA and amino acid sequence analysis and comparison of DHBPS/GTPCH-II sequences [Singh 2011]; expressed in Escherichia coli BL21(DE3) cells [Singh 2013]
Purification in Mycobacterium tuberculosis: ammonium sulfate precipitation, Ni-NTA column chromatography, and Sephacryl S-200 gel filtration [Singh 2013]
Names used in Mycobacterium tuberculosis: GTP cyclohydrolase-II [Singh 2011]; GTPCH-II [Singh 2011]; guanosine-5'-triphosphate cyclohydrolase-II [Singh 2011]; GCHII [Singh 2013]; ribA2 (bifunctional enzyme with 3,4-dihydroxy-2-butanone 4-phosphate synthase and GTP cyclohydrolase II activities) [Singh 2013]

References:
[Blau 1985] Blau, N.; Niederwieser, A. GTP-cyclohydrolases: a review (1985), J. Clin. Chem. Clin. Biochem., 23, 169-176.
[Foor 1980] Foor, F.; Brown, G.M. GTP cyclohydrolase II from Escherichia coli (1980), Methods Enzymol., 66, 303-307.
[Foor 1975] Foor, F.; Brown, G.M. Purification and properties of guanosine triphosphate cyclohydrolase II from Escherichia coli (1975), J. Biol. Chem., 250, 3545-3551.
[Bacher 1997] Bacher, A.; Richter, G.; Ritz, H.; Eberhardt, S.; Fischer, M.; Krieger, C. Biosynthesis of riboflavin: GTP-cyclohydrolase II, deaminase, and reductase (1997), Methods Enzymol., 280, 382-389.
[Kobayashi 1988] Kobayashi, M.; Ohara-Nemoto, Y.; Kaneko, M.; Hayakawa, H.; Sekiguchi, M.; Yamamoto, K. Potential of Escherichia coli GTP cyclohydrolase II for hydrolyzing 8-oxo-dGTP, a mutagenic substrate for DNA synthesis (1988), J. Biol. Chem., 273, 26394-26399.
[Kaiser 2002] Kaiser, J.; Schramek, N.; Eberhardt, S.; Puttmer, S.; Schuster, M.; Bacher, A. Biosynthesis of vitamin B2. An essential zinc ion at the catalytic site of GTP cyclohydrolase II (2002), Eur. J. Biochem., 269, 5264-5270.
[Ritz 2001] Ritz, H.; Schramek, N.; Bracher, A.; Herz, S.; Eisenreich, W.; Richter, G.; Bacher, A. Biosynthesis of riboflavin: studies on the mechanism of GTP cyclohydrolase II (2001), J. Biol. Chem., 276, 22273-22277.
[Schramek 2001] Schramek, N.; Bracher, A.; Bacher, A. Biosynthesis of riboflavin. Single turnover kinetic analysis of GTP cyclohydrolase II (2001), J. Biol. Chem., 276, 44157-44162.
[Ren 2005] Ren, J.; Kotaka, M.; Lockyer, M.; Lamb, H.K.; Hawkins, A.R.; Stammers, D.K. GTP cyclohydrolase II structure and mechanism (2005), J. Biol. Chem., 280, 36912-36919.
[Huembelin 1999] Huembelin, M.; Griesser, V.; Keller, T.; Schurter, W.; Haiker, M.; Hohmann, H.P.; Ritz, H.; Richter, G.; Bacher, A.; Van Loon, A.P.G.M. GTP cyclohydrolase II and 3,4-dihydroxy-2-butanone 4-phosphate synthase are rate-limiting enzymes in riboflavin synthesis of an industrial Bacillus subtilis strain used for riboflavin production (1999), J. Indust. Microbiol. Biotechnol., 22, 1-7.
[Spoonamore 2006] Spoonamore, J.E.; Dahlgran, A.L.; Jacobsen, N.E.; Bandarian, V. Evolution of new function in the GTP cyclohydrolase II proteins of Streptomyces coelicolor (2006), Biochemistry, 45, 12144-12155.
[Spoonamore 2008] Spoonamore, J.E.; Bandarian, V. Understanding functional divergence in proteins by studying intragenomic homologues (2008), Biochemistry, 47, 2592-2600.
[Lehmann 2009] Lehmann, M.; Degen, S.; Hohmann, H.P.; Wyss, M.; Bacher, A.; Schramek, N. Biosynthesis of riboflavin. Screening for an improved GTP cyclohydrolase II mutant (2009), FEBS J., 276, 4119-4129.
[Singh 2011] Singh, M.; Kumar, P.; Karthikeyan, S. Structural basis for pH dependent monomer-dimer transition of 3,4-dihydroxy 2-butanone-4-phosphate synthase domain from Mycobacterium tuberculosis (2011), J. Struct. Biol., 174, 374-384.
[Singh 2013] Singh, M.; Kumar, P.; Yadav, S.; Gautam, R.; Sharma, N.; Karthikeyan, S. The crystal structure reveals the molecular mechanism of bifunctional 3,4-dihydroxy-2-butanone 4-phosphate synthase/GTP cyclohydrolase II (Rv1415) from Mycobacterium tuberculosis (2013), Acta Crystallogr. Sect. D, 69, 1633-1644.
[Graewert 2013] Graewert, T.; Fischer, M.; Bacher, A. Structures and reaction mechanisms of GTP cyclohydrolases (2013), IUBMB Life, 65, 310-322.